Organism: Saccharomyces cerevisiae (strain ATCC 204508 / S288c) (Baker's yeast)

Sub-pathway: L-alpha-aminoadipate from 2-oxoglutarate
Step 1 of 5: Homocitrate synthase, cytosolic isozyme, gene LYS20 (YDL182W), UniProt P48570, EC 2.3.3.14
  acetyl-CoA + 2-oxoglutarate + H2O => (2R)-homocitrate + CoA + H(+) [RHEA:12929]
  Cofactors: Mg(2+), Mn(2+)
  Location: Cytoplasm
  Evidence for the pathway: by similarity
Step 1 of 5: Homocitrate synthase, mitochondrial, gene LYS21 (YDL131W), UniProt Q12122, EC 2.3.3.14
  acetyl-CoA + 2-oxoglutarate + H2O => (2R)-homocitrate + CoA + H(+) [RHEA:12929]
  Cofactors: Mg(2+), Mn(2+)
  Location: Mitochondrion
  Function: Catalyzes the aldol-type condensation of 2-oxoglutarate with acetyl-CoA to yield homocitrate. Carries out the first step of the alpha-aminoadipate (AAA) lysine biosynthesis pathway.
  Evidence for the pathway: by similarity
Step 2 of 5: Homocitrate dehydratase, mitochondrial, gene ACO2 (YJL200C), UniProt P39533, EC 4.2.1.-
  (2R)-homocitrate = cis-homoaconitate + H2O [RHEA:26101]
  Cofactors: [4Fe-4S] cluster
  Location: Mitochondrion
Step 3 of 5: Homoaconitase, mitochondrial, gene LYS4 (YDR234W), UniProt P49367, EC 4.2.1.36
  (2R,3S)-homoisocitrate = cis-homoaconitate + H2O [RHEA:15485]
  Cofactors: [4Fe-4S] cluster
  Location: Mitochondrion
  Function: Catalyzes the reversible hydration of cis-homoaconitate to (2R,3S)-homoisocitrate, a step in the alpha-aminoadipate pathway for lysine biosynthesis.
  Evidence for the pathway: curator inference (PMID:10714900)
Step 4 of 5: Homoisocitrate dehydrogenase, mitochondrial, gene LYS12 (YIL094C), UniProt P40495, EC 1.1.1.87
  (2R,3S)-homoisocitrate + NAD(+) = 2-oxoadipate + CO2 + NADH [RHEA:11900] PMID:17223711, PMID:19530703, PMID:4284830
  Cofactors: Mg(2+)
  Regulation: Inhibited by the reaction product NADH. Inhibited by oxalate; this is a non-competitive inhibitor.
  Location: Mitochondrion
  Function: Catalyzes the NAD(+)-dependent conversion of homoisocitrate to alpha-ketoadipate.
Step 5 of 5: Aromatic/aminoadipate aminotransferase 1, gene ARO8 (YGL202W), UniProt P53090, EC 2.6.1.39, 2.6.1.57
  an aromatic L-alpha-amino acid + 2-oxoglutarate = an aromatic oxo-acid + L-glutamate [RHEA:17533] PMID:9491082
  an aromatic L-alpha-amino acid + 4-methylsulfanyl-2-oxobutanoate = an aromatic oxo-acid + L-methionine [RHEA:47800] PMID:9491082
  L-2-aminoadipate + 2-oxoglutarate = 2-oxoadipate + L-glutamate [RHEA:12601] PMID:9491082
  Cofactors: pyridoxal 5'-phosphate
  Location: Cytoplasm
  Evidence for the pathway: experimental (PMID:9491082)

Sub-pathway: L-lysine from L-alpha-aminoadipate (fungal route)
Step 1 of 3: L-2-aminoadipate reductase, gene LYS2 (YBR115C), UniProt P07702, EC 1.2.1.31, 1.2.1.95
  (S)-2-amino-6-oxohexanoate + NADP(+) + H2O = L-2-aminoadipate + NADPH + 2 H(+) [RHEA:12304] PMID:10320345
  (S)-2-amino-6-oxohexanoate + NAD(+) + H2O = L-2-aminoadipate + NADH + 2 H(+) [RHEA:12308] PMID:10320345
  (S)-2-amino-6-oxohexanoate + AMP + diphosphate + NADP(+) = L-2-aminoadipate + NADPH + ATP + H(+) [RHEA:46936] PMID:10320345
  Cofactors: pantetheine 4'-phosphate
  Function: Catalyzes the activation of alpha-aminoadipate by ATP-dependent adenylation and the reduction of activated alpha-aminoadipate by NADPH. The activated alpha-aminoadipate is bound to the phosphopantheinyl group of the enzyme itself before it is reduced to (S)-2-amino-6-oxohexanoate.
Step 2 of 3: Saccharopine dehydrogenase [NADP(+), L-glutamate-forming], gene LYS9 (YNR050C), UniProt P38999, EC 1.5.1.10
  L-saccharopine + NADP(+) + H2O = (S)-2-amino-6-oxohexanoate + L-glutamate + NADPH + H(+) [RHEA:10020]
Step 3 of 3: Saccharopine dehydrogenase [NAD(+), L-lysine-forming], gene LYS1 (YIR034C), UniProt P38998, EC 1.5.1.7
  L-saccharopine + NAD(+) + H2O = L-lysine + 2-oxoglutarate + NADH + H(+) [RHEA:12440] PMID:17002315, PMID:4287986, PMID:4318475
  Regulation: Inhibited by p-chloromercuribenzoate and iodoacetate by modification of the active site cysteine residue. Inhibited by diethyl pyrocarbonate by modification of histidine residues. Inhibited by pyridoxal 5'-phosphate by modification of an essential lysine residue.
  Location: Peroxisome
  Evidence for the pathway: curator inference (PMID:4287986)

Pathway: L-lysine biosynthesis via AAA pathway (amino-acid biosynthesis) in Saccharomyces cerevisiae (strain ATCC 204508 / S288c) (Baker's yeast).
